Participants:
- 2 x N-acetyldopamine: CHEBI:125678; formula C10H13NO3, charge 0; SMILES CC(=O)NCCc1ccc(O)c(O)c1
- O2 [dioxygen]: CHEBI:15379; formula O2, charge 0; SMILES O=O
- 2 x N-acetyldopamine quinone: CHEBI:747719; formula C10H11NO3, charge 0
- 2 x H2O [water]: CHEBI:15377; formula H2O, charge 0; SMILES O
Status: approved, chemically balanced.

Enzymes curated in Swiss-Prot (12 proteins, 11 organisms):
- Anopheles gambiae (African malaria mosquito): Multicopper oxidase 3 (A5YVV0; experimental; PMID:22479493); Lac2, Laccase 2 (Q58IU3; experimental; PMID:22198355)
- Manduca sexta (Tobacco hawkmoth) (Tobacco hornworm): Laccase 2 (Q8I8Y0; experimental; PMID:19576986)
- Tribolium castaneum (Red flour beetle): Laccase 2 (Q49I41; experimental; PMID:22198355)
- Anopheles sinensis (Mosquito): Lac2, Laccase 2 (A0A084WL27; by similarity)
- Apis mellifera (Honeybee): lac2, Laccase 2 (A0A7M7GPP7; by similarity)
- Bombyx mori (Silk moth): Laccase2, Laccase 2 (A0A8R2QVC6; by similarity)
- Drosophila melanogaster (Fruit fly): stw, Laccase 2 (A1Z6F5; by similarity)
- Megacopta punctatissima (Japanese common plataspid stinkbug): laccase2, Laccase 2 (E9RH11; by similarity)
- Monochamus alternatus (Japanese pine sawyer beetle): Laccase 2 (A7XQS2; by similarity)
- Nysius plebeius (Australian false chinch bug): laccase2, Laccase 2 (E9RH12; by similarity)
- Riptortus pedestris (Bean bug): laccase2, Laccase 2 (E9RH10; by similarity)

Literature: PMID:19576986, PMID:22198355

These participants make up RHEA:87959: 2 N-acetyldopamine + O2 = 2 N-acetyldopamine quinone + 2 H2O
